Automatic matches of the figure's words to Homo sapiens gene names (unchecked): SMAD2, CDH1, CDH2, CTNNB1, SP1, UBAP2L, CCNB1, PTEN, CDK1

Caption: Versatile roles of UBAP2L in promoting cancer disease. UBAP2L upregulates key cell cycle regulators such as CyclinB1, CDK1 and the PI3K/Akt pathway, while it inhibits the expression of tumor suppressors such as PTEN and P21, thereby promoting cell proliferation and growth. PI3K/Akt activation enhances SP1 levels which in turn activates P65 expression, thereby activating NF-κB pathway and favoring epithelial-mesenchymal transition (EMT), migration and invasion. The metastatic potential of UBAP2L-overexpressing cells is also sustained by the activation of the SMAD2 pathway, triggering the transcriptional repressor SNAIL1 to the E-cadherin promoter, shutting down its expression. Cancer cells overexpressing UBAP2L are characterized by hyperactivation of the WNT/βcatenin pathway and by upregulation of mesenchymal factors such as N-cadherin and Vimentin, resulting in increased invasion and proliferation. Finally, UBAP2L favors tumor vascularization while inhibiting cancer cells apoptosis. Overall, UBAP2L promotes cancer progression by regulating various axes of tumorigenesis known as the hallmarks of cancer.
Paper: Ubiquitin Binding Protein 2-Like (UBAP2L): is it so NICE After All?. Lucile Guerber, et al. Front Cell Dev Biol. 2022;10:931115. PMC9250975, F2
Pathway figure: Ubiquitin Binding Protein 2-Like (UBAP2L): is it so NICE After All?
